A KEGG ortholog group

Pathways
* Biofilm formation - Vibrio cholerae (map05111)

Functional classification
* KEGG Orthology (KO) > Brite Hierarchies > Protein families: signaling and cellular processes > Transporters
* Transporters > Other transporters > Pores ion channels

Name of this ortholog: polysaccharide biosynthesis protein VpsM
KEGG ortholog K20920
Symbol: vpsM

Cross-references
* COG: COG5338
* TC: 1.B.66.3.1 1.B.66.3.2

References
* Yildiz FH and Schoolnik GK. Vibrio cholerae O1 El Tor: identification of a gene cluster required for the rugose colony type, exopolysaccharide production, chlorine resistance, and biofilm formation. Proc Natl Acad Sci U S A 96:4028-33 (1999) PMID:10097157
* Fong JC et al. Role of Vibrio polysaccharide (vps) genes in VPS production, biofilm formation and Vibrio cholerae pathogenesis. Microbiology 156:2757-69 (2010) PMID:20466768
